A KEGG ortholog group

[Functional classification]
  KEGG Orthology (KO) > Not Included in Pathway or Brite > Unclassified: metabolism > Enzymes with EC numbers
  Enzymes > 3. Hydrolases > 3.2  Glycosylases > 3.2.1  Glycosidases, i.e. enzymes that hydrolyse O- and S-glycosyl compounds > 3.2.1.83  this ortholog

The ortholog described above: kappa-carrageenase
KEGG ortholog K20846
Symbol: cgkA
EC: 3.2.1.83

[Cross-references]
  COG: COG2273
  GO: 0033918
  CAZy: GH16

[References]
  Michel G et al. The kappa-carrageenase of P. carrageenovora features a tunnel-shaped active site: a novel insight in the evolution of Clan-B glycoside hydrolases. Structure 9:513-25 (2001) PMID:11435116
